Mechanisms in this study
Integrated analysis of single-cell RNA sequencing, transcriptomics, and thermal proteome profiling identifies PLCG1 as the therapeutic target of isopimpinellin in treating rheumatoid arthritis. Huantian Cui, et al. Cell Mol Biol Lett. 2026;31(NA). PMC13281331, F10

Schematic diagram of the mechanisms in this study. ISOP inhibits the activation of the RAS/ERK pathway by targeting PLCG1 and reduces SPP1 production in M1 macrophages, thereby blocking the proliferation and activation of RA-FLS, and alleviates synovial inflammation

Automatic matches of the figure's words to Homo sapiens gene names (unchecked): CD44, PLCG1, SPP1
